A biochemical reaction

[Equation]
S-Adenosyl-L-methionine + Amine <=> S-Adenosyl-L-homocysteine + Methylated amine

[Compounds]
S-Adenosyl-L-methionine (C00019, C15H22N6O5S)
S-Adenosyl-L-homocysteine (C00021, C14H20N6O5S)
Amine (C00706, NH2R)
Methylated amine (C02436, CH4NR)

[Substrate-product pairs]
S-Adenosyl-L-methionine / S-Adenosyl-L-homocysteine (RC00003)
Amine / Methylated amine (RC01536)

Name of this reaction: S-adenosyl-L-methionine:amine N-methyltransferase
KEGG reaction R02808

[Enzymes]
amine N-methyltransferase (EC 2.1.1.49)

[Comment]
general reaction

[Cross-references]
RHEA: 23139
